YIL102C-A (SGD:S000113587)
Organism: Saccharomyces cerevisiae S288C, Sus scrofa
Type: Gene Ontology causal activity model

Annotated activities:
- DPM2 has protein phosphatase activator activity; part of dolichol phosphate mannose biosynthetic process (primary input DPM1) [PMID 33255655]
Other statements:
- DPM2 (located in endoplasmic reticulum) [PMID 26928762]
- DPM2 (part of dolichol-phosphate-mannose synthase complex) [PMID 33255655]